A drug

Properties
- Formula: C12H9ClFN5
- Exact mass: 277.0531
- Mol weight: 277.68

Efficacy
- Coccidiostat

Name of this drug: Arprinocid (USAN/INN)
KEGG drug D02987
Also called: Arpocox (TN)

Cross-references
- CAS: 55779-18-5
- PubChem: 17397143
- ChEBI: 182830
- LigandBox: D02987
- NIKKAJI: J11.852D
